Organism: Homo sapiens

Steps (the source gives no order; links and order are inferred where one step's product is used by another):

Step 1. Complex assembly
Reaction: glucocorticoid + TBP (NR3C1) → glucocorticoid/glucocorticoid receptor
Where:
  glucocorticoid/glucocorticoid receptor = complex of glucocorticoid, TBP (NR3C1)
Next: step 2

Step 2. Complex assembly
Reaction: 2 glucocorticoid/glucocorticoid receptor → glucocorticoid/glucocorticoid receptor/glucocorticoid/glucocorticoid receptor [cytoplasm]
Where:
  glucocorticoid/glucocorticoid receptor/glucocorticoid/glucocorticoid receptor = complex of 2 glucocorticoid, 2 TBP (NR3C1)
Next: step 3

Step 3. Transport
Reaction: glucocorticoid/glucocorticoid receptor/glucocorticoid/glucocorticoid receptor [cytoplasm] → glucocorticoid/glucocorticoid receptor/glucocorticoid/glucocorticoid receptor [nucleus]
Next: step 4

Step 4. Complex assembly
Reaction: glucocorticoid/glucocorticoid receptor/glucocorticoid/glucocorticoid receptor + hSWI/SNF → glucocorticoid/glucocorticoid receptor/glucocorticoid/glucocorticoid receptor/hSWI/SNF
Takes place in: nucleus
Where:
  hSWI/SNF = complex of BAF170 (SMARCC2), BAF47 (SMARCB1), BAF155 (SMARCC1), beta-actin (ACTB), BAF250 (ARID1A), BRG1 (SMARCA4), BAF60a (SMARCD1), BAF57 (SMARCE1)
  glucocorticoid/glucocorticoid receptor/glucocorticoid/glucocorticoid receptor/hSWI/SNF = complex of BAF170 (SMARCC2), 2 glucocorticoid, BAF47 (SMARCB1), NF1, 2 TBP (NR3C1), BAF155 (SMARCC1), BAF250 (ARID1A), beta-actin (ACTB), BRG1 (SMARCA4), BAF60a (SMARCD1), BAF57 (SMARCE1)
Next: step 5, chromatin remodeling

Step 5. Complex assembly
Reaction: glucocorticoid/glucocorticoid receptor/glucocorticoid/glucocorticoid receptor/hSWI/SNF + NF1 → glucocorticoid/glucocorticoid receptor/glucocorticoid/glucocorticoid receptor/hSWI/SNF/NF1
Takes place in: nucleus
Positive regulators: the process chromatin remodeling
Where:
  glucocorticoid/glucocorticoid receptor/glucocorticoid/glucocorticoid receptor/hSWI/SNF/NF1 = complex of BAF170 (SMARCC2), 2 glucocorticoid, BAF47 (SMARCB1), 2 NF1, 2 TBP (NR3C1), BAF155 (SMARCC1), beta-actin (ACTB), BAF250 (ARID1A), BRG1 (SMARCA4), BAF60a (SMARCD1), BAF57 (SMARCE1)
Next: step 6

Step 6. Complex assembly
Outputs: TAFs/TF2A/TBP/TF2F/TF2B/TF2H/TF2E/RNA POL II
Takes place in: nucleus
Enzyme or catalyst: glucocorticoid/glucocorticoid receptor/glucocorticoid/glucocorticoid receptor/hSWI/SNF/NF1
Where:
  TAFs/TF2A/TBP/TF2F/TF2B/TF2H/TF2E/RNA POL II = complex of TF2B (GTF2B), RNA POL II (POLR2A), TF2A (GTF2A1), TAFs, TF2H (GTF3A), TBP (NR3C1), TF2E (GTF2E1), TF2F (GTF2F1)
Next: step 7

Step 7. Gene expression
Positive regulators: TAFs/TF2A/TBP/TF2F/TF2B/TF2H/TF2E/RNA POL II [nucleus]

Genes (16): ACTB, ARID1A, GTF2A1, GTF2B, GTF2E1, GTF2F1, GTF3A, NF1, NR3C1, POLR2A, SMARCA4, SMARCB1, SMARCC1, SMARCC2, SMARCD1, SMARCE1

These steps make up the pathway: chromatin remodeling by hswi/snf atp-dependent complexes
BioCarta (as imported by the Pathway Interaction Database) hswisnfpathway

Outcomes:
- chromatin remodeling: positive regulators: glucocorticoid/glucocorticoid receptor/glucocorticoid/glucocorticoid receptor/hSWI/SNF